# Cholera toxin
Organism: Vibrio cholerae O1 biovar El Tor str. N16961
Complex Portal accession: CPX-2345
Assembly: Heteroheptamer

A-B type toxin, the key virulence factor responsible for the clinical manifestations (watery stools, vomiting) of cholera. The toxin binds to the ganglioside GM1 of the intestinal epithelium leading to endocytosis by the cell. ctxA1 catalyzes the ADP ribosylation of members of the signaling protein family guanine nucleotide-binding protein G(s) subunit alpha which results in activation of adenylate cyclase..This increases intracellular cAMP levels, which in turn causes an imbalance in electrolyte movement in the epithelial cell.

Properties: ctxA is comprised of two polypeptide chains, ctxA1 and ctxA2. ctxA1 provides CT-mediated toxigenicity, while ctxA2 non-covalently links ctxA1 to the ctxB circular homopentamer with the ctxA2 tail adopting an extended conformation as it passes through the B5 pore The disulfide bond linking the two ctxA peptides must be broken before the ctxA1-chain can enter the cytosol of host cells.

Gene Ontology: NAD+-protein ADP-ribosyltransferase activity (GO:1990404); ganglioside GM1 binding (GO:1905573); toxin activity (GO:0090729); extracellular space (GO:0005615); catalytic complex (GO:1902494)

Components:
1. NAD(1-) (CHEBI:57540), 1 copy
2. ctxA processed chain (Cholera enterotoxin subunit A, UniProt P01555-PRO_0000019342), 1 copy
3. ctxA processed chain (Cholera enterotoxin subunit A, UniProt P01555-PRO_0000019343), 1 copy
4. ctxB (Cholera enterotoxin subunit B, UniProt P01556), 5 copies

PDB structures: 1S5F, 2A5D, 1XTC, 1S5B, 2A5F, 1S5D, 1S5C, 2A5G, 1yyf, 1S5E
Evidence: physical interaction evidence used in manual assertion (ECO:0000353); intact:EBI-1038407
References: PMID 7658473, PMID 32617446, PMID 16099990, PMID 15049684, PMID 22069586